amorpha-4,11-diene 12 monooxygenase
Rhea reaction RHEA:32999

Enzyme classification: EC 1.14.14.114, amorpha-4,11-diene 12 monooxygenase
Equation: (+)-amorpha-4,11-diene + 3 reduced [NADPH--hemoprotein reductase] + 3 O2 = (+)-artemisinate + 3 oxidized [NADPH--hemoprotein reductase] + 4 H2O + 4 H(+)
Participants:
- (+)-amorpha-4,11-diene [amorpha-4,11-diene]: CHEBI:52026; formula C15H24, charge 0; SMILES C=C(C)[C@@H]1CC[C@@H](C)[C@@H]2CCC(C)=C[C@@H]21
- 3 x reduced [NADPH--hemoprotein reductase]: GENERIC:11964; reactive part FMNH2 (CHEBI:57618)
- 3 x O2 [dioxygen]: CHEBI:15379; formula O2, charge 0; SMILES O=O
- (+)-artemisinate: CHEBI:64782; formula C15H21O2, charge -1; SMILES C=C(C(=O)[O-])[C@@H]1CC[C@@H](C)[C@@H]2CCC(C)=C[C@@H]21
- 3 x oxidized [NADPH--hemoprotein reductase]: GENERIC:11965; reactive part FMN (CHEBI:58210)
- 4 x H2O [water]: CHEBI:15377; formula H2O, charge 0; SMILES O
- 4 x H(+) [hydron]: CHEBI:15378; formula H, charge 1; SMILES [H+]
Reaction SMILES (left to right): [H][C@@]12CCC(C)=C[C@]1([H])[C@H](C(=C)C)CC[C@H]2C.CC1=C(C)C=C2C(=C1)NC1=C(NC(=O)NC1=O)N2C[C@H](O)[C@H](O)[C@H](O)COP(=O)([O-])[O-].CC1=C(C)C=C2C(=C1)NC1=C(NC(=O)NC1=O)N2C[C@H](O)[C@H](O)[C@H](O)COP(=O)([O-])[O-].CC1=C(C)C=C2C(=C1)NC1=C(NC(=O)NC1=O)N2C[C@H](O)[C@H](O)[C@H](O)COP(=O)([O-])[O-].O=O.O=O.O=O>>[H][C@@]12CCC(C)=C[C@]1([H])[C@H](C(=C)C(=O)[O-])CC[C@H]2C.CC1=C(C)C=C2C(=C1)/N=C1/C(=O)[N-]C(=O)N=C1N2C[C@H](O)[C@H](O)[C@H](O)COP(=O)([O-])[O-].CC1=C(C)C=C2C(=C1)/N=C1/C(=O)[N-]C(=O)N=C1N2C[C@H](O)[C@H](O)[C@H](O)COP(=O)([O-])[O-].CC1=C(C)C=C2C(=C1)/N=C1/C(=O)[N-]C(=O)N=C1N2C[C@H](O)[C@H](O)[C@H](O)COP(=O)([O-])[O-].[H]O[H].[H]O[H].[H]O[H].[H]O[H].[H+].[H+].[H+].[H+]
Status: approved, chemically balanced.
Gene Ontology function: GO:0062150 amorpha-4,11-diene 12-monooxygenase activity
Cross-references: MetaCyc RXN-13432; KEGG R10026
Comment: Multi-step reaction: RHEA:33003 + RHEA:33007 + RHEA:33011.

Enzymes curated in Swiss-Prot (1 proteins, 1 organisms):
- Artemisia annua (Sweet wormwood): CYP71AV1, Amorpha-4,11-diene 12-monooxygenase (Q1PS23; physiological direction left-to-right; experimental; PMID:16458889, PMID:16612385, PMID:23246612)

Literature: PMID:16612385, PMID:16458889
